ALDOB (aldolase B, fructose-bisphosphate)
Signalling relations curated in SPIKE. Organism: Homo sapiens.

Upstream: HNF4A regulates (effect not stated) ALDOB by transcription regulation [Ho Sui 2005, PMID 15933209]
Interacts with: SLC12A1 (Y2H) [PMID 17848580]; BBS1 [PMID 18000879]; BBS7 (Y2H) [PMID 18000879]; HUS1 (Y2H) [PMID 17145710]